# USF1-USF2 complex

Organism: Homo sapiens
Source: CORUM
Purification: coimmunoprecipitation
Reference: PMID 14573800

Subunits (2):
- USF2 (upstream transcription factor 2, c-fos interacting): Upstream stimulatory factor 2
- USF1 (upstream transcription factor 1): Upstream stimulatory factor 1

Functions: DNA-binding transcription factor activity, RNA polymerase II-specific; regulation of transcription by RNA polymerase II
Disease: Varicella-zoster virus infection.
